S-adenosyl-L-methionine biosynthesis in Leptospira interrogans serogroup Icterohaemorrhagiae serovar copenhageni (strain Fiocruz L1-130)

Class: Amino-acid biosynthesis

Sub-pathway: S-adenosyl-L-methionine from L-methionine
Step 1 of 1: S-adenosylmethionine synthase, gene metK (LIC_11354), UniProt Q72SM5, EC 2.5.1.6
  L-methionine + ATP + H2O = S-adenosyl-L-methionine + phosphate + diphosphate [RHEA:21080]
  Cofactors: Mg(2+), K(+)
  Location: Cytoplasm
  Function: Catalyzes the formation of S-adenosylmethionine (AdoMet) from methionine and ATP. The overall synthetic reaction is composed of two sequential steps, AdoMet formation and the subsequent tripolyphosphate hydrolysis which occurs prior to release of AdoMet from the enzyme.
  Evidence for the pathway: by sequence model
